Pathway figure: Interaction between quality control systems for ER protein folding and RNA biogenesis
Paper: Interaction between quality control systems for ER protein folding and RNA biogenesis. Kenjiro Sakaki, et al. Worm. 2013 Apr 1;2(2):e23005. PMC3704444, F1
Possible Homo sapiens genes, matched automatically to the figure's text: AN, SMG6, SMG7, SMG1, UPF1, UPF2, ATF6, EIF2A, ELF2, DIS3, EXOSC3

Caption: Figure 1. Model for the interaction of NMD and ERQC. (A) Under normal conditions, mature mRNAs are inspected at the pioneer-round of translation (i). Upon recognition of a PTC by the ribosome, the PTC-containing mRNA is captured by the NMD protein complex, cleaved by SMG6 and degraded by the exosome and XRN1 (ii)-(iv). Proteins translocated into the ER are modified and folded by ER protein chaperones (v). Properly folded proteins exit the ER en route to the Golgi, whereas misfolded proteins are degraded by ERAD or autophagy (vi). (B) Defects in NMD stabilize PTC-containing mRNAs that: (1) encode misfolded proteins to provoke ER stress (vii); or (2) disrupt ER function by altering gene expression or generating proteins that act in a dominant-negative manner (viii). The UPR is activated to maintain ER homeostasis (ix). (C) Under conditions of ER stress, the generation of PTC-containing mRNAs is increased, possibly due to oxidative stress-mediated DNA damage (x). In response to ER stress, the exosome subunits (DIS3 and EXOSC3) are induced by an eIF2α phosphorylation-dependent pathway and SMG6 is induced by an unidentified pathway (xi). Induction of these genes promotes cleavage and decay of PTC-containing mRNAs captured by NMD machinery (xii).
